An enzyme class
Reactions measured:
- O2 + Arachidonate <-> 5-Hydroperoxy-6-trans-8,11,14-cis-eicosatetraenoate
- 5-Hydroperoxy-6-trans-8,11,14-cis-eicosatetraenoate <-> H2O + Leukotriene A4
- O2 + Eicosapentaenoic acid <-> 5-Hydroperoxy-6,8,11,14,17-eicosapentaenoate
- O2 + Arachidonate <-> H2O + Leukotriene A4

EC 1.13.11.34, arachidonate 5-lipoxygenase (SABIO-RK enzyme)
Other names: arachidonate:oxygen 5-oxidoreductase; leukotriene-A4 synthase; Delta5-lipoxygenase; 5Delta-lipoxygenase; arachidonic 5-lipoxygenase; arachidonic acid 5-lipoxygenase; C-5-lipoxygenase; LTA synthase; leukotriene A4 synthase
Class: Oxidoreductases > Acting on single donors with incorporation of molecular oxygen > With incorporation of two atoms of oxygen